# Hexamethylphosphoramide
KEGG compound C19250
Also called: HMPA

Properties:
* Formula: C6H18N3OP
* Exact mass: 179.1187
* Mol weight: 179.20

Cross-references:
* CAS: 680-31-9
* PubChem: 124489922
